non-specific protein-tyrosine kinase
KEGG ortholog K08253
EC: 2.7.10.2

[Functional classification]
* KEGG Orthology (KO) > Not Included in Pathway or Brite > Unclassified: metabolism > Enzymes with EC numbers
* Enzymes > 2. Transferases > 2.7  Transferring phosphorus-containing groups > 2.7.10  Protein-tyrosine kinases > 2.7.10.2  non-specific protein-tyrosine kinase

[Genes in model organisms]
* Caenorhabditis elegans (nematode): kin-26, ZK622.1

[Cross-references]
* GO: 0004713
